Subunit: CLCN6
Organism: Homo sapiens

Complexes listed under this subunit:
CLCN6 x2 [PDB; PDB:8jpo, PDB:8jpr, PDB:8jpj]